Curated chemical-gene interactions, Comparative Toxicogenomics Database (part 7 of 50)
Organism: Mus musculus

- Resveratrol inhibits the reaction [the compound results in increased secretion of CSF1R protein] (PMID 22118570)
- 1,3-dimethylthiourea inhibits the reaction [the compound results in increased expression of CSF2 protein] (PMID 11752025)
- 3,4-dihydroxybenzohydroxamic acid inhibits the reaction [the compound results in increased expression of CSF2 mRNA] (PMID 25843059)
- [Benzene co-treated with Enzyme Inhibitors] promotes the reaction [[the compound co-treated with CSF2 protein] results in increased chemical synthesis of Nitric Oxide] (PMID 8193360)
- Benzene promotes the reaction [[CSF2 protein co-treated with the compound] results in increased abundance of Nitric Oxide] (PMID 7884313)
- Benzene promotes the reaction [[the compound co-treated with CSF2 protein] results in increased chemical synthesis of Nitric Oxide] (PMID 8193360)
- Benzene promotes the reaction [[[the compound co-treated with IFNG protein] co-treated with CSF2 protein] results in increased chemical synthesis of Nitric Oxide] (PMID 8193360)
- coagulin-L inhibits the reaction [the compound results in increased expression of CSF2 protein] (PMID 27568862)
- [CSF2 protein co-treated with the compound] results in increased abundance of Nitric Oxide (PMID 7884313)
- cyanoginosin LR inhibits the reaction [the compound results in increased expression of CSF2 mRNA] (PMID 15712326)
- Dexamethasone inhibits the reaction [the compound results in increased expression of CSF2 mRNA] (PMID 16880258)
- Dexamethasone inhibits the reaction [the compound results in increased expression of CSF2 protein] (PMID 27568862)
- dimethylacetamide inhibits the reaction [the compound results in increased secretion of CSF2 protein] (PMID 27782292)
- Enzyme Inhibitors results in increased susceptibility to [the compound co-treated with CSF2 protein] (PMID 8193360)
- GLRX protein promotes the reaction [the compound results in increased expression of CSF2 protein] (PMID 20539014)
- hydroquinone promotes the reaction [[CSF2 protein co-treated with the compound] results in increased abundance of Nitric Oxide] (PMID 7884313)
- hydroxyhydroquinone promotes the reaction [[CSF2 protein co-treated with the compound] results in increased abundance of Nitric Oxide] (PMID 7884313)
- IL6 protein affects the reaction [the compound results in increased secretion of CSF2 protein] (PMID 15804595)
- Indirubin E804 inhibits the reaction [the compound results in increased expression of CSF2 mRNA] (PMID 23107598)
- LCN2 protein inhibits the reaction [the compound results in increased expression of CSF2 mRNA] (PMID 18292240)
- [the compound co-treated with CSF2 protein] results in increased chemical synthesis of Nitric Oxide (PMID 8193360)
- [the compound co-treated with CSF2 protein] results in increased expression of H2 protein (PMID 17512567)
- [the compound co-treated with CSF2 protein] results in increased expression of ICAM1 protein (PMID 17512567)
- [the compound co-treated with CSF2 protein] results in increased expression of IL10 protein (PMID 17512567)
- [the compound co-treated with CSF2 protein] results in increased expression of IL6 protein (PMID 17512567)
- [the compound co-treated with CSF2 protein] results in increased expression of TNF protein (PMID 17512567)
- [the compound co-treated with IFNG protein] results in increased expression of CSF2 mRNA (PMID 15222974)
- [the compound co-treated with IFNG protein] results in increased expression of CSF2 protein (PMID 15135318)
- [the compound co-treated with lead acetate co-treated with CSF2 protein] results in increased expression of H2 protein (PMID 17512567)
- [the compound co-treated with lead acetate co-treated with CSF2 protein] results in increased expression of ICAM1 protein (PMID 17512567)
- [the compound co-treated with lead acetate co-treated with CSF2 protein] results in increased expression of IL10 protein (PMID 17512567)
- [the compound co-treated with lead acetate co-treated with CSF2 protein] results in increased expression of IL6 protein (PMID 17512567)
- [the compound co-treated with lead acetate co-treated with CSF2 protein] results in increased expression of TNF protein (PMID 17512567)
- the compound inhibits the reaction [Indirubin E804 results in increased expression of CSF2 mRNA] (PMID 23107598)
- Mangifera indica extract inhibits the reaction [[the compound co-treated with IFNG protein] results in increased expression of CSF2 mRNA] (PMID 15222974)
- mangiferin inhibits the reaction [[the compound co-treated with IFNG protein] results in increased expression of CSF2 protein] (PMID 15135318)
- methyldithiocarbamate inhibits the reaction [the compound results in increased expression of CSF2 mRNA] (PMID 24056979)
- methyldithiocarbamate inhibits the reaction [the compound results in increased secretion of CSF2 protein] (PMID 19339665, 24056979)
- phenethyl isothiocyanate inhibits the reaction [the compound results in increased expression of CSF2 mRNA] (PMID 20423518)
- [procyanidin B3 co-treated with Eicosapentaenoic Acid] inhibits the reaction [the compound results in increased expression of CSF2 mRNA] (PMID 22169119)
- Quercetin inhibits the reaction [the compound results in increased expression of CSF2 mRNA] (PMID 23735482)
- Quercetin inhibits the reaction [the compound results in increased secretion of CSF2 protein] (PMID 23735482)
- quinone promotes the reaction [[CSF2 protein co-treated with the compound] results in increased abundance of Nitric Oxide] (PMID 7884313)
- terameprocol inhibits the reaction [the compound results in increased expression of CSF2 protein] (PMID 19133137)
- Zinc Oxide promotes the reaction [the compound results in increased secretion of CSF2 protein] (PMID 31804693)
- Clopidogrel inhibits the reaction [the compound results in increased expression of CSF2RB mRNA] (PMID 19172522)
- 3,4-dihydroxybenzohydroxamic acid inhibits the reaction [the compound results in increased expression of CSF3 mRNA] (PMID 25843059)
- [[Air Pollutants results in increased abundance of Particulate Matter] which results in increased susceptibility to the compound] which results in increased secretion of CSF3 protein (PMID 37062408)
- genipin inhibits the reaction [the compound results in increased expression of CSF3 mRNA] (PMID 22687549)
- IL6 protein affects the reaction [the compound results in increased secretion of CSF3 protein] (PMID 15804595)
- [the compound co-treated with IFNG protein] results in increased expression of CSF3 protein (PMID 15135318)
- mangiferin inhibits the reaction [[the compound co-treated with IFNG protein] results in increased expression of CSF3 protein] (PMID 15135318)
- phenethyl isothiocyanate inhibits the reaction [the compound results in increased expression of CSF3 mRNA] (PMID 20423518)
- Polymyxin B inhibits the reaction [the compound results in increased expression of CSF3 protein] (PMID 26790433)
- terameprocol inhibits the reaction [the compound results in increased expression of CSF3 protein] (PMID 19133137)
- 6-chloro-2,3,4,9-tetrahydro-1H-carbazole-1-carboxamide inhibits the reaction [catalpol inhibits the reaction [the compound results in increased expression of CST3 protein]] (PMID 37436358)
- catalpol inhibits the reaction [the compound results in increased expression of CST3 protein] (PMID 37436358)
- CTH protein mutant form promotes the reaction [the compound results in increased expression of IL2 mRNA] (PMID 29128401)
- CTH protein mutant form promotes the reaction [the compound results in increased expression of IL2 protein] (PMID 29128401)
- CTH protein mutant form promotes the reaction [the compound results in increased expression of IL6 mRNA] (PMID 29128401)
- CTH protein mutant form promotes the reaction [the compound results in increased expression of TNF mRNA] (PMID 29128401)
- CTH protein mutant form promotes the reaction [the compound results in increased expression of TNF protein] (PMID 29128401)
- CTH protein mutant form results in increased susceptibility to the compound (PMID 29128401)
- [CTH protein mutant form results in increased susceptibility to the compound] which results in increased expression of IL4 mRNA (PMID 29128401)
- [CTH protein mutant form results in increased susceptibility to the compound] which results in increased expression of IL4 protein (PMID 29128401)
- [CTH protein mutant form results in increased susceptibility to the compound] which results in increased expression of IL6 protein (PMID 29128401)
- the compound promotes the reaction [CTH protein mutant form results in increased expression of IL2 mRNA] (PMID 29128401)
- the compound promotes the reaction [CTH protein mutant form results in increased expression of IL2 protein] (PMID 29128401)
- the compound promotes the reaction [CTH protein mutant form results in increased expression of IL4 mRNA] (PMID 29128401)
- the compound promotes the reaction [CTH protein mutant form results in increased expression of IL4 protein] (PMID 29128401)
- the compound promotes the reaction [CTH protein mutant form results in increased expression of IL6 mRNA] (PMID 29128401)
- kaempferol inhibits the reaction [the compound results in decreased expression of CTNNB1 protein] (PMID 36243145)
- [the compound co-treated with Silicon Dioxide] results in increased secretion of CTSB protein (PMID 18604214)
- [the compound co-treated with Uric Acid] results in increased secretion of CTSB protein (PMID 18604214)
- methyldithiocarbamate promotes the reaction [the compound results in increased expression of CTSB mRNA] (PMID 19339665)
- Thymol inhibits the reaction [the compound results in increased expression of CTSK mRNA] (PMID 30048646)
- Thymol inhibits the reaction [the compound results in increased expression of CTSK protein] (PMID 30048646)
- (+)-JQ1 compound inhibits the reaction [the compound results in increased expression of CX3CL1 mRNA] (PMID 26582142)
- [Quercetin co-treated with the compound] results in increased expression of CX3CR1 mRNA (PMID 38823456)
- Cathelicidins inhibits the reaction [[Shiga Toxin 2 co-treated with the compound] results in increased expression of CXCL1 mRNA] (PMID 21731756)
- coagulin-L inhibits the reaction [the compound results in increased expression of CXCL1 protein] (PMID 27568862)
- cordycepin inhibits the reaction [the compound results in increased expression of CXCL1 mRNA] (PMID 21607289)
- Dexamethasone inhibits the reaction [the compound results in increased expression of CXCL1 mRNA] (PMID 16880258)
- Dexamethasone inhibits the reaction [the compound results in increased expression of CXCL1 protein] (PMID 16880258, 27568862)
- DUSP1 gene mutant form inhibits the reaction [Dexamethasone inhibits the reaction [the compound results in increased expression of CXCL1 mRNA]] (PMID 16880258)
- DUSP1 gene mutant form promotes the reaction [Dexamethasone inhibits the reaction [the compound results in increased expression of CXCL1 protein]] (PMID 16880258)
- DUSP1 inhibits the reaction [[the compound co-treated with Zymosan] results in decreased expression of CXCL1 protein] (PMID 16880258)
- Eugenol inhibits the reaction [the compound results in increased expression of CXCL1 mRNA] (PMID 12963494)
- F3 protein promotes the reaction [[Monocrotaline co-treated with the compound] results in increased expression of CXCL1 protein] (PMID 22407844)
- Hesperidin inhibits the reaction [the compound results in increased expression of CXCL1 protein] (PMID 17400256)
- [IFNG protein co-treated with the compound] results in increased expression of CXCL1 mRNA (PMID 25352548)
- IL10 protein inhibits the reaction [[Silicon Dioxide co-treated with the compound] results in increased secretion of CXCL1 protein] (PMID 22273745)
- IL6 protein affects the reaction [the compound results in increased secretion of CXCL1 protein] (PMID 15804595)
- Isoflurane inhibits the reaction [the compound results in increased expression of CXCL1 protein] (PMID 16508399)
- KHSRP gene mutant form inhibits the reaction [Resveratrol inhibits the reaction [[IFNG protein co-treated with the compound] results in increased expression of CXCL1 mRNA]] (PMID 25352548)
- KHSRP gene mutant form promotes the reaction [[IFNG protein co-treated with the compound] results in increased expression of CXCL1 mRNA] (PMID 25352548)
- Latex promotes the reaction [the compound results in increased expression of CXCL1 protein] (PMID 18938192)
- [the compound co-treated with Zymosan] results in decreased expression of CXCL1 protein (PMID 16880258)
- [Monocrotaline co-treated with the compound] results in increased expression of CXCL1 protein (PMID 22407844)
- [Ozone co-treated with the compound] results in increased expression of CXCL1 mRNA (PMID 38749002)
- [Ozone co-treated with the compound] results in increased expression of CXCL1 protein (PMID 18929643)
- Particulate Matter inhibits the reaction [the compound results in increased expression of CXCL1 mRNA] (PMID 17076685)
- Particulate Matter inhibits the reaction [the compound results in increased expression of CXCL1 protein] (PMID 17076685)
- Propofol inhibits the reaction [the compound results in increased expression of CXCL1 mRNA] (PMID 21307008)
- Quercetin inhibits the reaction [the compound results in increased expression of CXCL1 protein] (PMID 23099361)
- Resveratrol inhibits the reaction [[IFNG protein co-treated with the compound] results in increased expression of CXCL1 mRNA] (PMID 25352548)
- [Shiga Toxin 2 co-treated with the compound] results in increased expression of CXCL1 mRNA (PMID 21731756)
- [Silicon Dioxide co-treated with the compound] results in increased secretion of CXCL1 protein (PMID 22273745)
- Vehicle Emissions inhibits the reaction [the compound results in increased expression of CXCL1 mRNA] (PMID 17076685)
- Vehicle Emissions inhibits the reaction [the compound results in increased expression of CXCL1 protein] (PMID 17076685)
- 2-(4-morpholinyl)-8-phenyl-4H-1-benzopyran-4-one inhibits the reaction [cobaltiprotoporphyrin inhibits the reaction [the compound results in increased expression of CXCL10 mRNA]] (PMID 25171655)
- 3,4-dihydroxybenzohydroxamic acid inhibits the reaction [the compound results in increased expression of CXCL10 mRNA] (PMID 25843059)
- 4-hydroxy-2-nonenal inhibits the reaction [the compound results in increased expression of CXCL10 mRNA] (PMID 19627980)
- 4-hydroxy-2-nonenal inhibits the reaction [the compound results in increased expression of CXCL10 protein] (PMID 19627980)
- celastrol inhibits the reaction [the compound results in increased expression of CXCL10 mRNA] (PMID 31901889)
- chrysin inhibits the reaction [the compound results in increased expression of CXCL10 mRNA] (PMID 19426678)
- coagulin-L inhibits the reaction [the compound results in increased expression of CXCL10 protein] (PMID 27568862)
- cobaltiprotoporphyrin inhibits the reaction [Ethanol promotes the reaction [the compound results in increased expression of CXCL10 mRNA]] (PMID 20861358)
- cobaltiprotoporphyrin inhibits the reaction [Ethanol promotes the reaction [the compound results in increased expression of CXCL10 protein]] (PMID 20861358)
- cobaltiprotoporphyrin inhibits the reaction [the compound results in increased expression of CXCL10 mRNA] (PMID 20861358, 25171655)
- Curcumin inhibits the reaction [the compound results in increased expression of CXCL10] (PMID 39586379)
- Dexamethasone inhibits the reaction [the compound results in increased expression of CXCL10 protein] (PMID 27568862)
- eriodictyol inhibits the reaction [the compound results in increased expression of CXCL10 mRNA] (PMID 19426678)
- Ethanol promotes the reaction [the compound results in increased expression of CXCL10 protein] (PMID 20861358)
- genipin inhibits the reaction [the compound results in increased expression of CXCL10 mRNA] (PMID 22687549)
- Glucosamine inhibits the reaction [the compound results in increased expression of CXCL10 mRNA] (PMID 20737476)
- HMOX1 protein inhibits the reaction [[the compound results in increased activity of TLR4 protein] which results in increased expression of CXCL10 mRNA] (PMID 20861358)
- HMOX1 protein inhibits the reaction [the compound results in increased expression of CXCL10 mRNA] (PMID 20861358)
- Indirubin E804 inhibits the reaction [the compound results in increased expression of CXCL10 mRNA] (PMID 23107598)
- (+)-JQ1 compound inhibits the reaction [the compound results in increased expression of CXCL10 mRNA] (PMID 25890327)
- [the compound binds to and results in increased activity of TLR4 protein] which results in increased expression of CXCL10 mRNA (PMID 20861358)
- [the compound co-treated with Melatonin] results in decreased expression of CXCL10 mRNA (PMID 21461237)
- the compound inhibits the reaction [the compound results in increased expression of CXCL10 mRNA] (PMID 25780039)
- the compound promotes the reaction [Indirubin E804 results in decreased expression of CXCL10 mRNA] (PMID 23107598)
- [the compound results in increased activity of TLR4 protein] which results in increased expression of CXCL10 mRNA (PMID 20861358)
- Luteolin inhibits the reaction [the compound results in increased expression of CXCL10 mRNA] (PMID 19426678)
- Melatonin inhibits the reaction [the compound results in increased expression of CXCL10 mRNA] (PMID 21461237)
- phenethyl isothiocyanate inhibits the reaction [the compound results in increased expression of CXCL10 mRNA] (PMID 20423518)
- [Quercetin co-treated with the compound] results in decreased expression of CXCL10 mRNA (PMID 38823456)
- Quercetin inhibits the reaction [the compound results in increased expression of CXCL10 mRNA] (PMID 19426678)
- TLR4 protein affects the reaction [the compound results in increased expression of CXCL10 mRNA] (PMID 11123339)
- trametinib promotes the reaction [the compound results in increased expression of CXCL10 mRNA] (PMID 25780039)
- Dexamethasone inhibits the reaction [the compound results in increased expression of CXCL15 protein] (PMID 37177863)
- hinokiflavone inhibits the reaction [the compound results in increased secretion of CXCL15 protein] (PMID 29673161)
- [the compound co-treated with IL10 protein] results in increased expression of CXCL15 protein (PMID 37177863)
- Propofol inhibits the reaction [the compound results in increased expression of CXCL15 mRNA] (PMID 21307008)
- Propofol inhibits the reaction [the compound results in increased expression of CXCL15 protein] (PMID 21307008)
- septilin inhibits the reaction [the compound results in increased expression of CXCL15 protein] (PMID 20384571)
- TLR4 protein affects the reaction [[the compound co-treated with IL10 protein] results in increased expression of CXCL15 protein] (PMID 37177863)
- TLR4 protein affects the reaction [the compound results in increased expression of CXCL15 protein] (PMID 37177863)
- TLR4 protein affects the reaction [TNFRSF1A protein affects the reaction [[the compound co-treated with IL10 protein] results in increased expression of CXCL15 protein]] (PMID 37177863)
- TLR4 protein affects the reaction [TNFRSF1A protein affects the reaction [the compound results in increased expression of CXCL15 protein]] (PMID 37177863)
- [TLR4 protein co-treated with TNFRSF1A protein] affects the reaction [[the compound co-treated with IL10 protein] results in increased expression of CXCL15 protein] (PMID 37177863)
- [TLR4 protein co-treated with TNFRSF1A protein] affects the reaction [the compound results in increased expression of CXCL15 protein] (PMID 37177863)
- TNFRSF1A protein affects the reaction [[the compound co-treated with IL10 protein] results in increased expression of CXCL15 protein] (PMID 37177863)
- TNFRSF1A protein affects the reaction [the compound results in increased expression of CXCL15 protein] (PMID 37177863)
- TNFRSF1A protein affects the reaction [TLR4 protein affects the reaction [[the compound co-treated with IL10 protein] results in increased expression of CXCL15 protein]] (PMID 37177863)
- TNFRSF1A protein affects the reaction [TLR4 protein affects the reaction [the compound results in increased expression of CXCL15 protein]] (PMID 37177863)
- [the compound co-treated with Monocrotaline] results in increased expression of CXCL16 protein (PMID 21279329)
- [Monocrotaline co-treated with the compound] results in decreased expression of CXCL16 protein (PMID 21327618)
- bardoxolone methyl inhibits the reaction [the compound results in increased expression of and results in increased secretion of CXCL2 protein] (PMID 26918785)
- Cadmium inhibits the reaction [the compound results in increased expression of CXCL2 protein] (PMID 27496894)
- Cathelicidins inhibits the reaction [[Shiga Toxin 2 co-treated with the compound] results in increased expression of CXCL2 mRNA] (PMID 21731756)
- cordycepin inhibits the reaction [the compound results in increased expression of CXCL2 mRNA] (PMID 21607289)
- deoxynivalenol promotes the reaction [the compound results in increased expression of CXCL2 mRNA] (PMID 12604170)
- Dexamethasone inhibits the reaction [the compound results in increased secretion of CXCL2 protein] (PMID 22154906)
- Dobutamine inhibits the reaction [the compound results in increased expression of CXCL2 mRNA] (PMID 11605937)
- dopexamine inhibits the reaction [the compound results in increased expression of CXCL2 mRNA] (PMID 11605937)
- [the compound results in increased abundance of Prostaglandin D2] which results in increased expression of CXCL2 protein (PMID 21166666)
- the compound results in increased expression of and results in increased secretion of CXCL2 protein (PMID 26918785)
- Oligopeptides inhibits the reaction [the compound results in increased expression of CXCL2 mRNA] (PMID 22154906)
- Oligopeptides inhibits the reaction [the compound results in increased secretion of CXCL2 protein] (PMID 22154906)
- [Ozone co-treated with the compound] results in increased expression of CXCL2 mRNA (PMID 38749002)
- P2RY6 gene affects the reaction [Uridine Diphosphate promotes the reaction [the compound results in increased secretion of CXCL2 protein]] (PMID 18523137)
- PARP1 protein affects the reaction [the compound results in increased expression of CXCL2 protein] (PMID 11818323)
- [pirinixic acid binds to and results in increased activity of PPARA protein] inhibits the reaction [the compound results in increased expression of CXCL2 protein] (PMID 18653653)
- PTGDR protein promotes the reaction [[the compound results in increased abundance of Prostaglandin D2] which results in increased expression of CXCL2 protein] (PMID 21166666)
- Quercetin inhibits the reaction [the compound results in increased expression of CXCL2 protein] (PMID 23099361)
- [Shiga Toxin 2 co-treated with the compound] results in increased expression of CXCL2 mRNA (PMID 21731756)
- Tetrachlorodibenzodioxin promotes the reaction [the compound results in increased expression of CXCL2 mRNA] (PMID 23999131)
- Uridine Diphosphate promotes the reaction [the compound results in increased secretion of CXCL2 protein] (PMID 18523137)
- (+)-JQ1 compound inhibits the reaction [the compound results in increased expression of CXCL3 mRNA] (PMID 26582142)
- Tetrachlorodibenzodioxin promotes the reaction [the compound results in increased expression of CXCL3 mRNA] (PMID 23999131)
- 2'-hydroxyflavanone inhibits the reaction [the compound results in increased secretion of CXCL5 protein] (PMID 32800949)
- genipin inhibits the reaction [the compound results in increased expression of CXCL5 mRNA] (PMID 22687549)
- Dronabinol inhibits the reaction [the compound results in increased expression of and results in increased secretion of CXCL8 protein] (PMID 26824325)
- the compound results in increased expression of and results in increased secretion of CXCL8 protein (PMID 26824325)
- coagulin-L inhibits the reaction [the compound results in increased expression of CXCL9 protein] (PMID 27568862)
- Dexamethasone inhibits the reaction [the compound results in increased expression of CXCL9 protein] (PMID 27568862)
- genipin inhibits the reaction [the compound results in increased expression of CXCL9 mRNA] (PMID 22687549)
- (+)-JQ1 compound inhibits the reaction [the compound results in increased expression of CXCL9 mRNA] (PMID 26582142)
- [the compound co-treated with IFNG protein] results in increased expression of CXCL9 mRNA (PMID 15154616)
- Luteolin inhibits the reaction [the compound results in increased expression of CXCL9 mRNA] (PMID 19426678)
- methyldithiocarbamate inhibits the reaction [the compound results in increased secretion of CXCL9 protein] (PMID 16321413)
- NFKB1 protein promotes the reaction [[the compound co-treated with IFNG protein] results in increased expression of CXCL9 mRNA] (PMID 15154616)
- RELA protein affects the reaction [[the compound co-treated with IFNG protein] results in increased expression of CXCL9 mRNA] (PMID 15154616)
- cordycepin inhibits the reaction [the compound results in increased expression of CXCR2 mRNA] (PMID 21607289)
- alisol B 23-acetate inhibits the reaction [the compound results in increased expression of CYBB protein] (PMID 31707400)
- coagulin-L inhibits the reaction [the compound results in increased expression of CYBB mRNA] (PMID 27568862)
- CYBB protein affects the reaction [the compound results in increased expression of TNF mRNA] (PMID 15795323)
- CYBB protein affects the reaction [the compound results in increased expression of TNF protein] (PMID 15795323)
- Dexamethasone inhibits the reaction [the compound results in increased expression of CYBB mRNA] (PMID 27568862)
- N-(4-O-glycerol-3-methoxybenzyl)nonivamide inhibits the reaction [the compound results in increased expression of CYBB protein] (PMID 17855475)
- baicalein inhibits the reaction [[the compound co-treated with Galactosamine] affects the localization of CYCS protein] (PMID 20850421)
- [Galactosamine co-treated with the compound] results in increased localization of CYCS protein (PMID 20558151)
- gentiopicroside inhibits the reaction [[Galactosamine co-treated with the compound] results in increased localization of CYCS protein] (PMID 20558151)
- [the compound co-treated with Galactosamine] affects the localization of CYCS protein (PMID 20850421)
- [the compound results in decreased expression of CYP17A1 protein] which results in decreased abundance of Testosterone (PMID 8828518)
- [Dust co-treated with the compound] results in increased expression of CYP1A1 mRNA (PMID 29689377)
- [the compound co-treated with Tetrachlorodibenzodioxin] results in increased expression of CYP1A1 mRNA (PMID 29689377)
- the compound inhibits the reaction [Benzo(a)pyrene results in increased activity of CYP1A1 protein] (PMID 25911668)
- [the compound inhibits the reaction [Benzo(a)pyrene results in increased activity of CYP1A1 protein]] which results in increased abundance of benzo(a)pyrene-DNA adduct (PMID 25911668)
- the compound inhibits the reaction [beta-Naphthoflavone results in increased expression of CYP1A1 mRNA] (PMID 15627257)
- the compound inhibits the reaction [HDAC1 protein binds to CYP1A1 promoter] (PMID 26259605)
- the compound promotes the reaction [Benzo(a)pyrene results in increased expression of CYP1A1 protein] (PMID 25911668)
- the compound promotes the reaction [Tetrachlorodibenzodioxin results in increased expression of CYP1A1 mRNA] (PMID 24302727)
- [Particulate Matter co-treated with the compound] results in increased expression of CYP1A1 mRNA (PMID 29689377)
- RELA mutant form inhibits the reaction [the compound results in increased expression of CYP1A1 mRNA] (PMID 24302727)
- [Tetrachlorodibenzodioxin co-treated with the compound] results in increased expression of CYP1A1 mRNA (PMID 21131560)
- the compound inhibits the reaction [Benzo(a)pyrene results in increased expression of CYP1A2 mRNA] (PMID 22466549)
- the compound inhibits the reaction [1,4-bis(2-(3,5-dichloropyridyloxy))benzene results in increased expression of CYP2C29 mRNA] (PMID 22466549)
- the compound inhibits the reaction [1,4-bis(2-(3,5-dichloropyridyloxy))benzene results in increased expression of CYP2C55 mRNA] (PMID 22466549)
- the compound inhibits the reaction [Dexamethasone results in increased expression of CYP3A11 mRNA] (PMID 15617534)
- the compound inhibits the reaction [Pregnenolone Carbonitrile results in increased expression of CYP3A11 mRNA] (PMID 22466549)
- Melatonin inhibits the reaction [the compound inhibits the reaction [Dexamethasone results in increased expression of CYP3A11 mRNA]] (PMID 15617534)
- Melatonin inhibits the reaction [the compound results in decreased expression of CYP3A11 mRNA] (PMID 15617534)
- phenyl-N-tert-butylnitrone inhibits the reaction [the compound results in decreased expression of CYP3A11 mRNA] (PMID 15976188)
- PPARA affects the reaction [the compound results in increased expression of CYP4F15 mRNA] (PMID 11160642)
- obeticholic acid inhibits the reaction [[triptolide co-treated with the compound] results in decreased expression of CYP7A1 protein] (PMID 36328986)
- [triptolide co-treated with the compound] results in decreased expression of CYP7A1 protein (PMID 36328986)
- [triptolide co-treated with the compound] results in decreased expression of CYP8B1 protein (PMID 36328986)
- MIR141 inhibits the reaction [the compound results in increased expression of DAPK1 protein] (PMID 34289745)
- Estradiol inhibits the reaction [the compound results in increased expression of DBP mRNA] (PMID 16977382)
- 4-phenylbutyric acid inhibits the reaction [the compound results in increased expression of DDIT3 protein] (PMID 28245985)

Compound: Lipopolysaccharides (MeSH D008070)
